Pathway figure: Downregulation of miR-342 is associated with tamoxifen resistant breast tumors
Paper: Downregulation of miR-342 is associated with tamoxifen resistant breast tumors. Diana M Cittelly, et al. Mol Cancer. 2010;9:317-317. PMC3024251, F6
Text mining of the figure suggests these Homo sapiens genes: POLE, ATR, FANCL

Caption: Ingenuity Pathway Analysis (IPA) of miR-342 regulated genes. Pathways most significantly enriched with miR-342 regulated genes included (A) Mitotic Roles of Polo-Like Kinase (p < 0.0001) and (B) Hereditary Breast Cancer Signaling (p < 0.002). Genes significantly upregulated are indicated in red and significantly downregulated genes are indicated in green. Color intensity indicates extent of upregulation or downregulation.
